A human disease entry

Drugs:
* Calcifediol
* Cinacalcet hydrochloride
* Paricalcitol
* Doxercalciferol
* Etelcalcetide hydrochloride

Name of this disease: Secondary hyperparathyroidism
KEGG disease H01669
Category: Endocrine and metabolic disease

Secondary hyperparathyroidism (SHPT) is a chronic and progressive disorder characterized by elevated serum parathyroid hormone (PTH), parathyroid gland hyperplasia, and disturbances in mineral metabolism, mainly calcium and phosphorus. SHPT is generally caused by diffuse parathyroid hyperplasia in response to prolonged reduced levels of extracellular calcium from various secondary aetiologies. Because SHPT is a compensatory mechanism of the parathyroid glands, it commonly resolves with normalization of calcium and phosphorus homeostasis. After excluding reversible secondary aetiologies, first-line treatment of irreversible SHPT (often related to chronic kidney disease) mainly involves medical therapies.

Classification:
* Human diseases in ICD-11 classification > 05 Endocrine, nutritional or metabolic diseases > Endocrine diseases > Disorders of the parathyroids or parathyroid hormone system > 5A51  Hyperparathyroidism

Cross-references:
* ICD-11: 5A51.1
* MeSH: D006962

References:
* Cozzolino M et al. Emerging drugs for secondary hyperparathyroidism. Expert Opin Emerg Drugs 20:197-208 (2015) doi:10.1517/14728214.2015.1018177
* Duan K et al. Clinicopathological correlates of hyperparathyroidism. J Clin Pathol 68:771-87 (2015) doi:10.1136/jclinpath-2015-203186
* Yuen NK et al. Hyperparathyroidism of Renal Disease. Perm J 20:78-83 (2016) PMID:27479950 [description, drug]
* Hamano N et al. Etelcalcetide for the treatment of secondary hyperparathyroidism. Expert Opin Pharmacother 18:529-534 (2017) PMID:28277829 [drug]
* Akiba T et al. Controlled trial of falecalcitriol versus alfacalcidol in suppression of parathyroid hormone in hemodialysis patients with secondary hyperparathyroidism. Am J Kidney Dis 32:238-46 (1998) PMID:9708607
